Lipoprotein biosynthesis (diacylglyceryl transfer) in Neisseria gonorrhoeae (strain ATCC 700825 / FA 1090)

Class: Protein modification

Member: Phosphatidylglycerol--prolipoprotein diacylglyceryl transferase, gene lgt (NGO_0846), UniProt Q5F8D6, EC 2.5.1.145
  L-cysteinyl-[prolipoprotein] + a 1,2-diacyl-sn-glycero-3-phospho-(1'-sn-glycerol) = an S-1,2-diacyl-sn-glyceryl-L-cysteinyl-[prolipoprotein] + sn-glycerol 1-phosphate + H(+) [RHEA:56712]
  Location: Cell inner membrane; Multi-pass membrane protein
  Function: Catalyzes the transfer of the diacylglyceryl group from phosphatidylglycerol to the sulfhydryl group of the N-terminal cysteine of a prolipoprotein, the first step in the formation of mature lipoproteins.
  Evidence for the pathway: by sequence model
